Betamethasone
KEGG drug group DG00095

Class:
Anti-inflammatory
DG01955  Corticosteroid
DG02068  Glucocorticoid

Members:
D00244  Betamethasone (JP19/USP/INN)  <JP>
D00972  Betamethasone sodium phosphate (JP19/USP)  <JP>
D01357  Betamethasone valerate (JP19/USP)  <JP/US>
D01402  Betamethasone acetate (JAN/USP)
D01637  Betamethasone dipropionate (JP19/USP)  <JP/US>
D02032  Betamethasone butyrate propionate (JAN)  <JP>
D02286  Betamethasone benzoate (USP)

Comment:
ATC code: A07EA04 C05AA05 D07AC01 D07XC01 H02AB01 R01AD06 R03BA04 S01BA06 S01CB04 S02BA07 S03BA03
